Enzyme: PRKAR2A (protein kinase cAMP-dependent type II regulatory subunit alpha)
Organism: Homo sapiens
Source: iPTMnet

Substrates (phosphorylation sites) (1):
- PRKAR2A (protein kinase cAMP-dependent type II regulatory subunit alpha): S99 (HPRD); PMID 18452278, 18669648, 19664995, 20068231, 20166139, 20230923, 6293815
